4-aminophenol degradation (MetaCyc pathway; reactions matched in BKMS-react)

1. 3-oxoadipate + NADP+ = 2-maleylacetate + NADPH + H+
   enzyme: maleylacetate reductase (EC 1.3.1.32)
   note: NAD+ (see R02988); natural substrates
   ids: KEGG R02989; MetaCyc MALEYLACETATE-REDUCTASE-RXN; BRENDA BR36814
2. 3-oxoadipate + NAD+ = 2-maleylacetate + NADH + H+
   enzyme: maleylacetate reductase (EC 1.3.1.32)
   note: NADP+ (see R02989); natural substrates
   ids: KEGG R02988; MetaCyc MALEYLACETATE-REDUCTASE-RXN_WOP; BRENDA BR36814_WOP
3. 4-aminophenol + H2O + H+ = hydroquinone + ammonium
   enzyme:  (EC 3.5.4)
   note: This conversion is incompletely characterized |CITS: [12957929]|.; natural substrates
   ids: MetaCyc RXN-13560
4. hydroquinone = hydroxyquinol
   enzyme: no enzyme assigned
   note: The complete reaction equation is not known |CITS: [12957929]|.; natural substrates
   ids: MetaCyc RXN-13561
5. hydroxyquinol + O2 = maleylacetate
   enzyme: catechol 1,2-dioxygenase (EC 1.13.11.1); hydroxyquinol 1,2-dioxygenase (EC 1.13.11.37); hydroquinone 1,2-dioxygenase (EC 1.13.11.66)
   note: multi-step reaction (see R04061+R03892); natural substrates, multi-step reaction
   ids: KEGG R03891; MetaCyc RXN-10137; SABIO-RK 3637; BRENDA BR40473
Gene names in square brackets are Swiss-Prot proteins with that EC number.